Organism: Sterkiella nova (Ciliate) (Oxytricha nova)

Sub-pathway: pyruvate from D-glyceraldehyde 3-phosphate
Step 2 of 5: Phosphoglycerate kinase, gene PGK, UniProt O02609, EC 2.7.2.3
  (2R)-3-phosphoglycerate + ATP = (2R)-3-phospho-glyceroyl phosphate + ADP [RHEA:14801]
  Cofactors: Mg(2+)

Pathway: glycolysis (carbohydrate degradation) in Sterkiella nova (Ciliate) (Oxytricha nova).
